ROCK1: pathway-derived functional interactions
Reactome functional interaction network. Organism: Homo sapiens.

ROCK1 acts on [activation, catalysis] LIMK1, PPP1R12A.
ROCK1 acts on [activation] CDC42, CDK4, ENAH, EZR, F2RL2, LIMK2, MAP2K4, MLC1, MSN, PARD6A, PIP5K1A, PIP5K1B, PIP5K1C, PPP1R14A, PRKCZ, PTEN, RDX, SH3GL2, SLC9A1, SLC9A3.
ROCK1 acts on [catalysis] MYH10, MYH11, MYH14, MYH9, MYL12B, MYL6, MYL9, PPP1CB.
ROCK1 acts on and is acted on by [activation, catalysis, same complex, shared input] HSP90AA1, KDR, VEGFA.
ROCK1 acts on and is acted on by [activation, catalysis] PTK2, SHB, SRC.
ROCK1 inhibits (-) [inhibition, same complex, shared input] RHOB.
ROCK1 inhibits (-) and is acted on by [activation, inhibition, same complex, same reaction, shared input] RHOA.
ROCK1 inhibits (-) and is acted on by [activation, inhibition, same complex, shared input] RHOC.
ROCK1 is acted on by [activation, catalysis, inhibition] PPP1R12B.
ROCK1 is acted on by [activation] ARHGAP5, EFNB1, EPHB3, VTN.
ROCK1 is acted on by [catalysis] CASP3.
ROCK1 is functionally linked, without direction, to [activation, inhibition] MYL2.
ROCK1 is functionally linked, without direction, to [same complex, shared input] ITGAV, ITGB3, RHOBTB1, RND3.
ROCK1 is functionally linked, without direction, to [shared input] MYH2, ROCK2.